MNXR172189: 3',5'-nucleoside bisphosphate phosphatase

Reaction: 2'-Deoxyinosine 3',5'-bisphosphate (MNXM1099667) + H2O (WATER) = dIMP (MNXM1922) + phosphate (MNXM9)
Not balanced or not checked.
Compounds:
- 2'-Deoxyinosine 3',5'-bisphosphate (MNXM1099667; sabiorkM:30091)
- H2O (WATER; mnx:WATER), H2O, charge 0, SMILES [H]O[H]
- dIMP (MNXM1922; chebi:61194), C10H11N4O7P, charge -2, SMILES O=C1NC=NC2=C1N=CN2[C@H]1C[C@H](O)[C@@H](COP(=O)([O-])[O-])O1
- phosphate (MNXM9; chebi:43474), HO4P, charge -2, SMILES [H]OP(=O)([O-])[O-]
EC numbers: 3.1.3.97 (3',5'-nucleoside bisphosphate phosphatase)

The same reaction in each source database:
- SABIO-RK 14300: H2O + 2'-Deoxyinosine 3',5'-bisphosphate = Phosphate + dIMP
